Tnfaip8 (MGI:MGI:2147191)
GO-CAM causal activity model. Organism: Mus musculus.

Annotated activities:
- Tnfaip8 acts causally upstream of or within defense response to Gram-positive bacterium [mutant phenotype: PMID 20824097]
- Tnfaip8 acts causally upstream of or within interleukin-1 beta production [mutant phenotype: PMID 20824097]